FAM98C (Homo sapiens): relations recorded in Comparative Toxicogenomics Database
Gene-to-gene relations here were derived automatically, often by joining two papers through a shared chemical. They need not mean that one gene acts on the other.

FAM98C has its expression controlled by INS [PMID 28628672].
FAM98C is affected by 3-isobutyl-1-methyl-7H-xanthine [PMID 28628672]; CGP 52608 [PMID 28238834]; aflatoxin B1 [PMID 21641981, 22100608]; bisphenol A [PMID 25047013, 25181051]; bisphenol F [PMID 28628672]; cisplatin [PMID 27392435]; copper(II) sulfate [PMID 19549813]; dexamethasone [PMID 28628672]; disodium selenite [PMID 18175754]; ethyl methanesulfonate [PMID 23649840]; formaldehyde [PMID 23649840]; indometacin [PMID 28628672]; lead(0) [PMID 28903495]; methyl methanesulfonate [PMID 23649840]; methylarsonous acid [PMID 24625837]; paracetamol [PMID 29067470]; perfluorononanoic acid [PMID 32588087]; sunitinib [PMID 31533062].
FAM98C is in a complex with RORA.